# RNF5
Organism: Homo sapiens
Identifier: Q99942
Protein name: E3 ubiquitin-protein ligase RNF5

Regulation collected from pathway and interaction resources:
1. BIRC6+RPS27A complex activates RNF5 [SIGNOR; PMID 34199813]
2. BIRC6+UBA52 complex activates RNF5 [SIGNOR; PMID 34199813]
3. BIRC6+UBB complex activates RNF5 [SIGNOR; PMID 34199813]
4. BIRC6+UBC complex activates RNF5 [SIGNOR; PMID 34199813]
5. HSPA8 (Heat shock cognate 71 kDa protein) activates RNF5 [SIGNOR; PMID 21148293]
6. RPS27A+UBE2A complex activates RNF5 [SIGNOR; PMID 34199813]
7. RPS27A+UBE2B complex activates RNF5 [SIGNOR; PMID 34199813]
8. RPS27A+UBE2C complex activates RNF5 [SIGNOR; PMID 34199813]
9. RPS27A+UBE2D1 complex activates RNF5 [SIGNOR; PMID 34199813]
10. RPS27A+UBE2D2 complex activates RNF5 [SIGNOR; PMID 34199813]
11. RPS27A+UBE2D3 complex activates RNF5 [SIGNOR; PMID 34199813]
12. RPS27A+UBE2D4 complex activates RNF5 [SIGNOR; PMID 34199813]
13. RPS27A+UBE2E1 complex activates RNF5 [SIGNOR; PMID 34199813]
14. RPS27A+UBE2E2 complex activates RNF5 [SIGNOR; PMID 34199813]
15. RPS27A+UBE2E3 complex activates RNF5 [SIGNOR; PMID 34199813]
16. RPS27A+UBE2G1 complex activates RNF5 [SIGNOR; PMID 34199813]
17. RPS27A+UBE2G2 complex activates RNF5 [SIGNOR; PMID 34199813]
18. RPS27A+UBE2H complex activates RNF5 [SIGNOR; PMID 34199813]
19. RPS27A+UBE2I complex activates RNF5 [SIGNOR; PMID 34199813]
20. RPS27A+UBE2J1 complex activates RNF5 [SIGNOR; PMID 34199813]
21. RPS27A+UBE2J2 complex activates RNF5 [SIGNOR; PMID 34199813]
22. RPS27A+UBE2K complex activates RNF5 [SIGNOR; PMID 34199813]
23. RPS27A+UBE2L3 complex activates RNF5 [SIGNOR; PMID 34199813]
24. RPS27A+UBE2L5 complex activates RNF5 [SIGNOR; PMID 34199813]
25. RPS27A+UBE2L6 complex activates RNF5 [SIGNOR; PMID 34199813]
26. RPS27A+UBE2M complex activates RNF5 [SIGNOR; PMID 34199813]
27. RPS27A+UBE2N complex activates RNF5 [SIGNOR; PMID 34199813]
28. RPS27A+UBE2NL complex activates RNF5 [SIGNOR; PMID 34199813]
29. RPS27A+UBE2Q1 complex activates RNF5 [SIGNOR; PMID 34199813]
30. RPS27A+UBE2Q2 complex activates RNF5 [SIGNOR; PMID 34199813]
31. RPS27A+UBE2R2 complex activates RNF5 [SIGNOR; PMID 34199813]
32. RPS27A+UBE2S complex activates RNF5 [SIGNOR; PMID 34199813]
33. RPS27A+UBE2T complex activates RNF5 [SIGNOR; PMID 34199813]
34. RPS27A+UBE2U complex activates RNF5 [SIGNOR; PMID 34199813]
35. RPS27A+UBE2V1 complex activates RNF5 [SIGNOR; PMID 34199813]
36. RPS27A+UBE2V2 complex activates RNF5 [SIGNOR; PMID 34199813]
37. RPS27A+UBE2W complex activates RNF5 [SIGNOR; PMID 34199813]
38. RPS27A+UBE2Z complex activates RNF5 [SIGNOR; PMID 34199813]
39. TGFBR1 (TGF-beta receptor type-1) acts on RNF5 [HPRD, PhosphoPoint; PMID 15761153]
40. UBA52+UBE2A complex activates RNF5 [SIGNOR; PMID 34199813]
41. UBA52+UBE2B complex activates RNF5 [SIGNOR; PMID 34199813]
42. UBA52+UBE2C complex activates RNF5 [SIGNOR; PMID 34199813]
43. UBA52+UBE2D1 complex activates RNF5 [SIGNOR; PMID 34199813]
44. UBA52+UBE2D2 complex activates RNF5 [SIGNOR; PMID 34199813]
45. UBA52+UBE2D3 complex activates RNF5 [SIGNOR; PMID 34199813]
46. UBA52+UBE2D4 complex activates RNF5 [SIGNOR; PMID 34199813]
47. UBA52+UBE2E1 complex activates RNF5 [SIGNOR; PMID 34199813]
48. UBA52+UBE2E2 complex activates RNF5 [SIGNOR; PMID 34199813]
49. UBA52+UBE2E3 complex activates RNF5 [SIGNOR; PMID 34199813]
50. UBA52+UBE2G1 complex activates RNF5 [SIGNOR; PMID 34199813]
51. UBA52+UBE2G2 complex activates RNF5 [SIGNOR; PMID 34199813]
52. UBA52+UBE2H complex activates RNF5 [SIGNOR; PMID 34199813]
53. UBA52+UBE2I complex activates RNF5 [SIGNOR; PMID 34199813]
54. UBA52+UBE2J1 complex activates RNF5 [SIGNOR; PMID 34199813]
55. UBA52+UBE2J2 complex activates RNF5 [SIGNOR; PMID 34199813]
56. UBA52+UBE2K complex activates RNF5 [SIGNOR; PMID 34199813]
57. UBA52+UBE2L3 complex activates RNF5 [SIGNOR; PMID 34199813]
58. UBA52+UBE2L5 complex activates RNF5 [SIGNOR; PMID 34199813]
59. UBA52+UBE2L6 complex activates RNF5 [SIGNOR; PMID 34199813]
60. UBA52+UBE2M complex activates RNF5 [SIGNOR; PMID 34199813]
61. UBA52+UBE2N complex activates RNF5 [SIGNOR; PMID 34199813]
62. UBA52+UBE2NL complex activates RNF5 [SIGNOR; PMID 34199813]
63. UBA52+UBE2Q1 complex activates RNF5 [SIGNOR; PMID 34199813]
64. UBA52+UBE2Q2 complex activates RNF5 [SIGNOR; PMID 34199813]
65. UBA52+UBE2R2 complex activates RNF5 [SIGNOR; PMID 34199813]
66. UBA52+UBE2S complex activates RNF5 [SIGNOR; PMID 34199813]
67. UBA52+UBE2T complex activates RNF5 [SIGNOR; PMID 34199813]
68. UBA52+UBE2U complex activates RNF5 [SIGNOR; PMID 34199813]
69. UBA52+UBE2V1 complex activates RNF5 [SIGNOR; PMID 34199813]
70. UBA52+UBE2V2 complex activates RNF5 [SIGNOR; PMID 34199813]
71. UBA52+UBE2W complex activates RNF5 [SIGNOR; PMID 34199813]
72. UBA52+UBE2Z complex activates RNF5 [SIGNOR; PMID 34199813]
73. UBB+UBE2A complex activates RNF5 [SIGNOR; PMID 34199813]
74. UBB+UBE2B complex activates RNF5 [SIGNOR; PMID 34199813]
75. UBB+UBE2C complex activates RNF5 [SIGNOR; PMID 34199813]
76. UBB+UBE2D1 complex activates RNF5 [SIGNOR; PMID 34199813]
77. UBB+UBE2D2 complex activates RNF5 [SIGNOR; PMID 34199813]
78. UBB+UBE2D3 complex activates RNF5 [SIGNOR; PMID 34199813]
79. UBB+UBE2D4 complex activates RNF5 [SIGNOR; PMID 34199813]
80. UBB+UBE2E1 complex activates RNF5 [SIGNOR; PMID 34199813]
81. UBB+UBE2E2 complex activates RNF5 [SIGNOR; PMID 34199813]
82. UBB+UBE2E3 complex activates RNF5 [SIGNOR; PMID 34199813]
83. UBB+UBE2G1 complex activates RNF5 [SIGNOR; PMID 34199813]
84. UBB+UBE2G2 complex activates RNF5 [SIGNOR; PMID 34199813]
85. UBB+UBE2H complex activates RNF5 [SIGNOR; PMID 34199813]
86. UBB+UBE2I complex activates RNF5 [SIGNOR; PMID 34199813]
87. UBB+UBE2J1 complex activates RNF5 [SIGNOR; PMID 34199813]
88. UBB+UBE2J2 complex activates RNF5 [SIGNOR; PMID 34199813]
89. UBB+UBE2K complex activates RNF5 [SIGNOR; PMID 34199813]
90. UBB+UBE2L3 complex activates RNF5 [SIGNOR; PMID 34199813]
91. UBB+UBE2L5 complex activates RNF5 [SIGNOR; PMID 34199813]
92. UBB+UBE2L6 complex activates RNF5 [SIGNOR; PMID 34199813]
93. UBB+UBE2M complex activates RNF5 [SIGNOR; PMID 34199813]
94. UBB+UBE2N complex activates RNF5 [SIGNOR; PMID 34199813]
95. UBB+UBE2NL complex activates RNF5 [SIGNOR; PMID 34199813]
96. UBB+UBE2Q1 complex activates RNF5 [SIGNOR; PMID 34199813]
97. UBB+UBE2Q2 complex activates RNF5 [SIGNOR; PMID 34199813]
98. UBB+UBE2R2 complex activates RNF5 [SIGNOR; PMID 34199813]
99. UBB+UBE2S complex activates RNF5 [SIGNOR; PMID 34199813]
100. UBB+UBE2T complex activates RNF5 [SIGNOR; PMID 34199813]
101. UBB+UBE2U complex activates RNF5 [SIGNOR; PMID 34199813]
102. UBB+UBE2V1 complex activates RNF5 [SIGNOR; PMID 34199813]
103. UBB+UBE2V2 complex activates RNF5 [SIGNOR; PMID 34199813]
104. UBB+UBE2W complex activates RNF5 [SIGNOR; PMID 34199813]
105. UBB+UBE2Z complex activates RNF5 [SIGNOR; PMID 34199813]
106. UBC+UBE2A complex activates RNF5 [SIGNOR; PMID 34199813]
107. UBC+UBE2B complex activates RNF5 [SIGNOR; PMID 34199813]
108. UBC+UBE2C complex activates RNF5 [SIGNOR; PMID 34199813]
109. UBC+UBE2D1 complex activates RNF5 [SIGNOR; PMID 34199813]
110. UBC+UBE2D2 complex activates RNF5 [SIGNOR; PMID 34199813]
111. UBC+UBE2D3 complex activates RNF5 [SIGNOR; PMID 34199813]
112. UBC+UBE2D4 complex activates RNF5 [SIGNOR; PMID 34199813]
113. UBC+UBE2E1 complex activates RNF5 [SIGNOR; PMID 34199813]
114. UBC+UBE2E2 complex activates RNF5 [SIGNOR; PMID 34199813]
115. UBC+UBE2E3 complex activates RNF5 [SIGNOR; PMID 34199813]
116. UBC+UBE2G1 complex activates RNF5 [SIGNOR; PMID 34199813]
117. UBC+UBE2G2 complex activates RNF5 [SIGNOR; PMID 34199813]
118. UBC+UBE2H complex activates RNF5 [SIGNOR; PMID 34199813]
119. UBC+UBE2I complex activates RNF5 [SIGNOR; PMID 34199813]
120. UBC+UBE2J1 complex activates RNF5 [SIGNOR; PMID 34199813]
121. UBC+UBE2J2 complex activates RNF5 [SIGNOR; PMID 34199813]
122. UBC+UBE2K complex activates RNF5 [SIGNOR; PMID 34199813]
123. UBC+UBE2L3 complex activates RNF5 [SIGNOR; PMID 34199813]
124. UBC+UBE2L5 complex activates RNF5 [SIGNOR; PMID 34199813]
125. UBC+UBE2L6 complex activates RNF5 [SIGNOR; PMID 34199813]
126. UBC+UBE2M complex activates RNF5 [SIGNOR; PMID 34199813]
127. UBC+UBE2N complex activates RNF5 [SIGNOR; PMID 34199813]
128. UBC+UBE2NL complex activates RNF5 [SIGNOR; PMID 34199813]
129. UBC+UBE2Q1 complex activates RNF5 [SIGNOR; PMID 34199813]
130. UBC+UBE2Q2 complex activates RNF5 [SIGNOR; PMID 34199813]
131. UBC+UBE2R2 complex activates RNF5 [SIGNOR; PMID 34199813]
132. UBC+UBE2S complex activates RNF5 [SIGNOR; PMID 34199813]
133. UBC+UBE2T complex activates RNF5 [SIGNOR; PMID 34199813]
134. UBC+UBE2U complex activates RNF5 [SIGNOR; PMID 34199813]
135. UBC+UBE2V1 complex activates RNF5 [SIGNOR; PMID 34199813]
136. UBC+UBE2V2 complex activates RNF5 [SIGNOR; PMID 34199813]
137. UBC+UBE2W complex activates RNF5 [SIGNOR; PMID 34199813]
138. UBC+UBE2Z complex activates RNF5 [SIGNOR; PMID 34199813]
139. E2F4 (Transcription factor E2F4) regulates transcription of RNF5 [HTRIdb; PMID 17531812]
140. Binding partners, no direction known: ABHD16A [HPRD, HuRI, IntAct, SPIKE; PMID 14667819, 25416956, 32296183, 16189514]; CYB561A3 [HuRI, IntAct; PMID 25416956, 32296183]; FHOD1 [HPRD, SPIKE; PMID 14667819, 17145710]; INSIG2 [HuRI, IntAct; PMID 25416956, 32296183]; RHBDD1 [HINT, HuRI, IntAct; PMID 33961781, 32296183]; RNF185 [HINT, IntAct; PMID 33961781, 25416956]; RNF5 [BioGRID, HINT, HuRI, IntAct; PMID 11329381, 20152160, 36074076, 25416956, 32296183]; SLC1A1 [HuRI, IntAct; PMID 25416956, 32296183]; SLC38A7 [HuRI, IntAct; PMID 25416956, 32296183]; UBC [DIP, HINT; PMID 17206147, 20152160, 11329381, 12861019]; UBE2D1 [HuRI, IntAct; PMID 19549727, 25416956, 32296183]; UBE2D2 [DIP, HINT, HPRD, HuRI, IntAct, Lit-BM-17, SPIKE; PMID 20152160, 29643511, 36074076, 14667819, 19549727, 32296183, 17145710]; UBE2D3 [BioGRID, HINT, HPRD, HuRI, IntAct, Lit-BM-17, SPIKE; PMID 36737599, 14667819, 19549727, 25416956, 32296183, 16189514]; UBE2D4 [HuRI, IntAct; PMID 19549727, 25416956, 32296183]; UBE2E1 [HPRD, Lit-BM-17, SPIKE; PMID 14667819, 19549727, 17145710]; UBE2E2 [HuRI, IntAct; PMID 19549727, 25416956, 32296183]; UBE2E3 [HINT, HPRD, HuRI, IntAct, Lit-BM-17, SPIKE; PMID 15545318, 14667819, 19549727, 25416956, 31515488, 32296183, 16713569]; UBE2K [HuRI, IntAct; PMID 25416956, 32296183, 32814053]; YIPF2 [HuRI, IntAct; PMID 25416956, 32296183]

Intercellular roles and location: intracellular, plasma membrane, transmembrane